Relations between molecules in a Homo sapiens pathway from KEGG.
Pathway Commons derived these pairs by rule from the database's reactions. Any PMIDs belong to those reactions, and may not test the pair.

ACACA catalyses a step that precedes the step catalysed by ACOT12, ACSS2, DLAT, PC, PDHB.
ACOT12 catalyses a step that precedes the step catalysed by ACSS2 [PMID 6109001, 10843999, 11696000, 12623130, 15638818, 16423998 and 12 more]; ALDH3A1 [PMID 238571, 2901103, 6109001, 6884990, 10843999, 11579996 and 5 more]; ALDH3A2, DLAT, DLST, OGDH, OGDHL, PDHB; DLD [PMID 2365818, 3718468, 9621512].
ACSS2 catalyses a step that precedes the step catalysed by ACACA [PMID 7732023, 9099716, 10677481, 10843999, 12623130, 16854592 and 8 more]; ACOT12, ALDH3A2, DLD, DLST, NME1-NME2, NME4, NME5, NME7, OGDH, OGDHL, PDHB, PKLR, PKM; ALDH3A1 [PMID 10843999, 11579996, 11946484, 12623130]; DLAT [PMID 2198287, 10843999]; NME1, NME2, NME3, NME6 [PMID 7061426, 7150652, 8717435, 16906315].
ACYP2 catalyses a step that precedes the step catalysed by ACSS2, ALDH3A1, ALDH3A2.
ALDH3A1 catalyses a step that precedes the step catalysed by ACSS2 [PMID 6884990, 10843999, 12616643, 12623130, 12810727].
ALDH3A2 catalyses a step that precedes the step catalysed by ACSS2 [PMID 10843999, 12616643, 12623130].
DLAT catalyses a step that precedes the step catalysed by ACACA, ACOT12, DLST, OGDH, OGDHL, PDHB; ACSS2 [PMID 2198287, 10843999]; DLD [PMID 2198287, 2365818, 3718468, 9621512].
DLD catalyses a step that precedes the step catalysed by ACSS2, DLAT, DLST, OGDH, OGDHL, PDHB.
DLST catalyses a step that precedes the step catalysed by ACSS2, DLAT, DLD, OGDH, OGDHL, PDHB.
GLO1 catalyses a step that precedes the step catalysed by AKR1B1, GRHPR; HAGH [PMID 7684374, 8449929, 8550579, 9705294, 10508780, 15117945].
GRHPR catalyses a step that precedes the step catalysed by AKR1B1, GLO1.
HAGH catalyses a step that precedes the step catalysed by LDHD [PMID 8550579, 11955284, 12127981, 15117945].
LDHAL6A catalyses a step that precedes the step catalysed by MDH1, ME1, ME2, ME3, PC, PCK2, PDHB; NME1, NME1-NME2, NME2, NME3, NME4, NME5, NME6, NME7, PKLR, PKM [PMID 1296212, 2440048, 3003500, 4762917, 4797019, 4822504 and 6 more].
LDHD catalyses a step that precedes the step catalysed by LDHAL6A [PMID 2440048, 11377399, 11955284, 12127981, 15240094]; ME1, ME2, ME3, PC, PDHB; NME1, NME1-NME2, NME2, NME3, NME4, NME5, NME6, NME7, PKLR, PKM [PMID 1296212, 3003500, 4762917, 4797019, 4822504, 5059882 and 5 more].
MDH1 catalyses a step that precedes the step catalysed by LDHAL6A, PC; ME1 [PMID 1935931, 1993674, 2775751, 3052244, 6625603, 7757881 and 10 more]; ME2, ME3, PCK2 [PMID 6625603].
ME1 catalyses a step that precedes the step catalysed by LDHAL6A [PMID 1935931, 1993674, 1996957, 2440048, 3435492, 7757881 and 10 more]; MDH1, ME2, ME3; NME1, NME1-NME2, NME2, NME3, NME4, NME5, NME6, NME7, PKLR, PKM [PMID 1296212, 1993674, 3003500, 4762917, 4797019, 4822504 and 4 more]; PC [PMID 1993674, 6548474]; PDHB [PMID 1993674, 12372595, 16436377].
ME2 catalyses a step that precedes the step catalysed by LDHAL6A, MDH1, ME1, ME3, NME1, NME1-NME2, NME2, NME3, NME4, NME5, NME6, NME7, PCK2, PKLR, PKM; PC [PMID 1993674, 4826475, 6548474, 7757881, 9585002, 10229653 and 11 more]; PDHB [PMID 1993674, 7757881, 12121650, 12372595, 12651851, 12962632 and 6 more].
ME3 catalyses a step that precedes the step catalysed by LDHAL6A, MDH1, ME1, ME2, NME1, NME1-NME2, NME2, NME3, NME4, NME5, NME6, NME7, PCK2, PKLR, PKM; PC [PMID 1993674, 4826475, 6548474, 7818469, 9585002, 10229653 and 10 more]; PDHB [PMID 1993674, 7818469, 12372595, 12651851, 14596586, 16436377 and 5 more].
Each of NME1, NME2, NME3, NME6 catalyses a step that precedes the step catalysed by ACSS2 [PMID 7061426, 7150652, 8717435, 16906315]; LDHAL6A [PMID 2440048, 8967971, 10585400, 11377399, 15240094]; ME1, ME2, ME3, PC, PCK2, PDHB; NME5 [PMID 8967971, 10585400].
Each of NME1-NME2, NME4, NME7 catalyses a step that precedes the step catalysed by ACSS2, ME1, ME2, ME3, NME5, PC, PCK2, PDHB; LDHAL6A [PMID 2440048, 8967971, 10585400, 11377399, 15240094].
NME5 catalyses a step that precedes the step catalysed by ACSS2, ME1, ME2, ME3, NME1-NME2, NME4, NME7, PC, PCK2, PDHB; LDHAL6A [PMID 2440048, 8967971, 10585400, 11377399, 15240094]; NME1, NME2, NME3, NME6 [PMID 8967971, 10585400]; PKLR [PMID 3126495]; PKM [PMID 1854723].
Each of OGDH, OGDHL catalyses a step that precedes the step catalysed by ACSS2, DLAT, DLD, DLST; PDHB [PMID 3298976, 4074362, 7317032].
PC catalyses a step that precedes the step catalysed by LDHAL6A, MDH1, ME1, ME2, ME3, NME1, NME1-NME2, NME2, NME3, NME4, NME5, NME6, NME7, PDHB, PKLR, PKM; PCK2 [PMID 4826475, 6548474, 8645161, 9585002, 9657976, 10229653 and 5 more].
PCK2 catalyses a step that precedes the step catalysed by MDH1, NME1, NME1-NME2, NME2, NME3, NME4, NME5, NME6, NME7; PKLR [PMID 3126495]; PKM [PMID 1854723].
PDHB catalyses a step that precedes the step catalysed by ACACA, ACOT12, ACSS2, DLAT, DLD, DLST, LDHAL6A, ME1, ME2, ME3, NME1, NME1-NME2, NME2, NME3, NME4, NME5, NME6, NME7, PC, PKLR, PKM; OGDH, OGDHL [PMID 3298976, 4074362, 7317032].
PKLR catalyses a step that precedes the step catalysed by ACSS2, ME1, ME2, ME3, PC, PCK2, PDHB; LDHAL6A [PMID 1896471, 1996957, 2040271, 2440048, 3126495, 3435492 and 12 more]; NME5 [PMID 3126495].
PKM catalyses a step that precedes the step catalysed by ACSS2, ME1, ME2, ME3, PCK2, PDHB; LDHAL6A [PMID 1854723, 1896471, 1996957, 2040271, 2440048, 3126495 and 13 more]; NME5 [PMID 1854723]; PC [PMID 22574221, 23504317].
Lactaldehyde is consumed under control of AKR1B1.
acetaldehyde is consumed under control of ALDH3A1 [PMID 12616643, 18940187]; ALDH3A2 [PMID 12616643].
coenzyme A is consumed under control of ACSS2, DLAT.
acetyl dihydrogen phosphate is consumed under control of ACYP2.
acetyl-CoA is consumed under control of ACACA, ACOT12, ACSS2, DLAT.
acetic acid is consumed under control of ACSS2 [PMID 10843999]; ALDH3A1, ALDH3A2.
malonyl-CoA is consumed under control of ACACA.
(R)-S-lactoylglutathione is consumed under control of GLO1, HAGH.
Each of ferricytochrome c, (R)-lactic acid is consumed under control of LDHD.
Each of adenosine 5'-monophosphate, 5'-acetylphosphoadenosine is consumed under control of ACSS2.
ITP is consumed under control of PCK2.
glutathione is consumed under control of GLO1.
Each of nucleoside 5'-diphosphate, nucleoside 5'-triphoshate, phosphoenolpyruvic acid is consumed under control of NME1, NME1-NME2, NME2, NME3, NME4, NME5, NME6, NME7, PKLR, PKM.
methylglyoxal is consumed under control of AKR1B1 [PMID 1537826, 9823300, 10510318, 12071861]; GLO1 [PMID 7684374, 8449929, 9705294]; GRHPR.
(R)-lactaldehyde is consumed under control of GRHPR.
hydrogencarbonate is consumed under control of ACACA [PMID 7732023, 9099716, 10677481, 16854592, 17223360, 18455495 and 6 more]; PC [PMID 4826475, 6548474, 9585002, 9597748, 10229653, 12437512 and 4 more].
oxaloacetic acid is consumed under control of MDH1, PCK2.
(S)-malic acid is consumed under control of MDH1, ME1, ME2, ME3.
pyruvic acid is consumed under control of LDHAL6A, ME1, ME2, ME3, NME1, NME1-NME2, NME2, NME3, NME4, NME5, NME6, NME7, PC, PDHB, PKLR, PKM.
(S)-lactic acid is consumed under control of LDHAL6A.
Enzyme N6-(lipoyl)lysine is consumed under control of DLD, DLST, OGDH, OGDHL, PDHB.
Enzyme N6-(dihydrolipoyl)lysine is consumed under control of DLAT, DLD, DLST, OGDH, OGDHL.
[Dihydrolipoyllysine-residue acetyltransferase] S-acetyldihydrolipoyllysine is consumed under control of DLAT.
Each of thiamine(1+) diphosphate, 2-(1-hydroxyethyl)thiamine diphosphate is consumed under control of PDHB.
Lactaldehyde is used to produce propane-1,2-diol.
acetaldehyde is used to produce acetic acid [PMID 224930, 10631996].
coenzyme A is used to produce Enzyme N6-(dihydrolipoyl)lysine, acetyl-CoA, adenosine 5'-monophosphate.
acetyl dihydrogen phosphate is used to produce acetic acid.
acetyl-CoA is used to produce 5'-acetylphosphoadenosine, [Dihydrolipoyllysine-residue acetyltransferase] S-acetyldihydrolipoyllysine, acetic acid, coenzyme A, malonyl-CoA.
acetic acid is used to produce 5'-acetylphosphoadenosine, acetaldehyde.
malonyl-CoA is used to produce ATP, acetyl-CoA, hydrogencarbonate.
(R)-S-lactoylglutathione is used to produce (R)-lactic acid, glutathione, methylglyoxal.
Each of ferricytochrome c, (R)-lactic acid is used to produce ferrocytochrome c, pyruvic acid.
adenosine 5'-monophosphate is used to produce 5'-acetylphosphoadenosine, coenzyme A.
ITP is used to produce IDP, phosphoenolpyruvic acid.
glutathione is used to produce (R)-S-lactoylglutathione.
Each of nucleoside 5'-diphosphate, phosphoenolpyruvic acid is used to produce nucleoside 5'-triphoshate, pyruvic acid.
methylglyoxal is used to produce (R)-S-lactoylglutathione, Lactaldehyde; (R)-lactaldehyde [PMID 2296157, 9823300, 12071861, 15987839].
(R)-lactaldehyde is used to produce methylglyoxal [PMID 2296157, 15987839].
nucleoside 5'-triphoshate is used to produce nucleoside 5'-diphosphate, phosphoenolpyruvic acid.
hydrogencarbonate is used to produce malonyl-CoA, oxaloacetic acid.
oxaloacetic acid is used to produce (S)-malic acid, IDP, phosphoenolpyruvic acid.
(S)-malic acid is used to produce oxaloacetic acid, pyruvic acid.
pyruvic acid is used to produce (S)-lactic acid, (S)-malic acid, 2-(1-hydroxyethyl)thiamine diphosphate, nucleoside 5'-diphosphate, oxaloacetic acid, phosphoenolpyruvic acid.
5'-acetylphosphoadenosine is used to produce ATP, acetic acid, acetyl-CoA; adenosine 5'-monophosphate [PMID 238571, 2901103, 10843999, 14086739].
(S)-lactic acid is used to produce pyruvic acid.
Enzyme N6-(lipoyl)lysine is used to produce Enzyme N6-(dihydrolipoyl)lysine, [Dihydrolipoyllysine-residue acetyltransferase] S-acetyldihydrolipoyllysine, thiamine(1+) diphosphate.
Enzyme N6-(dihydrolipoyl)lysine is used to produce Enzyme N6-(lipoyl)lysine, [Dihydrolipoyllysine-residue acetyltransferase] S-acetyldihydrolipoyllysine, coenzyme A.
[Dihydrolipoyllysine-residue acetyltransferase] S-acetyldihydrolipoyllysine is used to produce Enzyme N6-(dihydrolipoyl)lysine, acetyl-CoA.
thiamine(1+) diphosphate is used to produce 2-(1-hydroxyethyl)thiamine diphosphate.
2-(1-hydroxyethyl)thiamine diphosphate is used to produce [Dihydrolipoyllysine-residue acetyltransferase] S-acetyldihydrolipoyllysine, thiamine(1+) diphosphate.
ACACA controls production of acetyl-CoA, hydrogencarbonate, malonyl-CoA.
ACOT12 controls production of acetic acid, coenzyme A.
ACSS2 controls production of 5'-acetylphosphoadenosine, acetic acid, acetyl-CoA, coenzyme A; adenosine 5'-monophosphate [PMID 10843999, 12623130].
ACYP2 controls production of acetic acid.
AKR1B1 controls production of Lactaldehyde, propane-1,2-diol.
ALDH3A1 controls production of acetaldehyde [PMID 5498429]; acetic acid.
ALDH3A2 controls production of acetaldehyde, acetic acid.
DLAT controls production of Enzyme N6-(dihydrolipoyl)lysine, [Dihydrolipoyllysine-residue acetyltransferase] S-acetyldihydrolipoyllysine, acetyl-CoA, coenzyme A.
Each of DLD, DLST, OGDH, OGDHL controls production of Enzyme N6-(dihydrolipoyl)lysine, Enzyme N6-(lipoyl)lysine.
GLO1 controls production of (R)-S-lactoylglutathione, glutathione, methylglyoxal.
GRHPR controls production of (R)-lactaldehyde, methylglyoxal.
HAGH controls production of (R)-lactic acid, glutathione.
LDHAL6A controls production of (S)-lactic acid, pyruvic acid.
LDHD controls production of ferrocytochrome c, pyruvic acid.
MDH1 controls production of (S)-malic acid, oxaloacetic acid.
Each of ME1, ME2, ME3 controls production of (S)-malic acid, pyruvic acid.
Each of NME1, NME2 controls production of nucleoside 5'-diphosphate, phosphoenolpyruvic acid, pyruvic acid; nucleoside 5'-triphoshate [PMID 9924799].
Each of NME1-NME2, NME3, NME4, NME5, NME6, NME7, PKLR, PKM controls production of nucleoside 5'-diphosphate, nucleoside 5'-triphoshate, phosphoenolpyruvic acid, pyruvic acid.
PC controls production of oxaloacetic acid.
PCK2 controls production of IDP, phosphoenolpyruvic acid.
PDHB controls production of 2-(1-hydroxyethyl)thiamine diphosphate, [Dihydrolipoyllysine-residue acetyltransferase] S-acetyldihydrolipoyllysine, thiamine(1+) diphosphate.
coenzyme A reacts with 5'-acetylphosphoadenosine, [Dihydrolipoyllysine-residue acetyltransferase] S-acetyldihydrolipoyllysine.
acetyl-CoA reacts with Enzyme N6-(dihydrolipoyl)lysine, adenosine 5'-monophosphate, hydrogencarbonate.
malonyl-CoA reacts with ADP, phosphoric acid.
ferricytochrome c reacts with (R)-lactic acid.
ITP reacts with oxaloacetic acid.
Each of carbon dioxide, nucleoside 5'-triphoshate, hydrogencarbonate reacts with pyruvic acid.
glutathione reacts with methylglyoxal.
nucleoside 5'-diphosphate reacts with phosphoenolpyruvic acid.
diphosphoric acid reacts with 5'-acetylphosphoadenosine.
pyruvic acid reacts with thiamine(1+) diphosphate.
Enzyme N6-(lipoyl)lysine reacts with 2-(1-hydroxyethyl)thiamine diphosphate.

Genes (34): ACACA, ACOT12, ACSS2, ACYP2, AKR1B1, ALDH3A1, ALDH3A2, DLAT, DLD, DLST, GLO1, GRHPR, HAGH, LDHAL6A, LDHD, MDH1, ME1, ME2, ME3, NME1, NME1-NME2, NME2, NME3, NME4, NME5, NME6, NME7, OGDH, OGDHL, PC, PCK2, PDHB, PKLR, PKM
Small molecules (37): (R)-S-lactoylglutathione; (R)-lactaldehyde; (R)-lactic acid; (S)-lactic acid; (S)-malic acid; 2-(1-hydroxyethyl)thiamine diphosphate; 5'-acetylphosphoadenosine; ADP; ATP; Enzyme N6-(dihydrolipoyl)lysine; Enzyme N6-(lipoyl)lysine; IDP; ITP; Lactaldehyde; [Dihydrolipoyllysine-residue acetyltransferase] S-acetyldihydrolipoyllysine; acetaldehyde; acetic acid; acetyl dihydrogen phosphate; acetyl-CoA; adenosine 5'-monophosphate; carbon dioxide; coenzyme A; diphosphoric acid; ferricytochrome c; ferrocytochrome c; glutathione; hydrogencarbonate; malonyl-CoA; methylglyoxal; nucleoside 5'-diphosphate; nucleoside 5'-triphoshate; oxaloacetic acid; phosphoenolpyruvic acid; phosphoric acid; propane-1,2-diol; pyruvic acid; thiamine(1+) diphosphate

Pathway: Pyruvate metabolism
Linked maps: Butanoate metabolism; Fatty acid biosynthesis; Glycine, serine and threonine metabolism; Glyoxylate and dicarboxylate metabolism; Nicotinate and nicotinamide metabolism; Propanoate metabolism; Synthesis and degradation of ketone bodies; Valine, leucine and isoleucine biosynthesis